Pathway figure: Scheme 3 a,b
Paper: PMC3621123
